C8y-C8y:N1a+*-*+O1a:C8x+C8x-C8x+C8x
KEGG reaction class RC01393 (atom-type changes at the reaction centre, the different atoms and the matched atoms)

## Substrate-product pairs
- Hydroquinone / 4-Hydroxyaniline
- Benzene-1,2,4-triol / 4-Aminocatechol

## Reactions
- Hydroquinone + Nitrite + 7 H+ + 6 e- <=> 4-Hydroxyaniline + 3 H2O (R05482)
- 4-Aminocatechol + H2O <=> Benzene-1,2,4-triol + Ammonia (R09285)

## Pathways
- Aminobenzoate degradation (rn00627)
- Microbial metabolism in diverse environments (rn01120)
